MNXR146341: 2'-Deoxyadenosine 5'-triphosphate:oxydized-thioredoxin 2'-oxidoreductase

Reaction: H(+) + ATP + Thioredoxin = dATP + trdox + H2O
Mass and charge balanced.
Compounds:
- H(+) (MNXM1; mnx:PROTON), H, charge 1, SMILES [H+]
- ATP (MNXM3; chebi:30616), C10H12N5O13P3, charge -4, SMILES NC1=NC=NC2=C1N=CN2[C@@H]1O[C@H](COP(=O)([O-])OP(=O)([O-])OP(=O)([O-])[O-])[C@@H](O)[C@H]1O
- Thioredoxin (MNXM741334; keggC:C00342), C10H14N4O4S2*4, charge 0, SMILES [*]N[C@@H](CS)C(=O)N[C@@H]([*])C(=O)N[C@@H]([*])C(=O)N[C@@H](CS)C([*])=O
- dATP (MNXM286; chebi:61404), C10H12N5O12P3, charge -4, SMILES NC1=NC=NC2=C1N=CN2[C@H]1C[C@H](O)[C@@H](COP(=O)([O-])OP(=O)([O-])OP(=O)([O-])[O-])O1
- trdox (MNXM729079; seedM:cpd11420), C10H13N4O4S2*4, charge 1, SMILES [*][NH2+][C@H]1CSSC[C@@H](C([*])=O)NC(=O)[C@H]([*])NC(=O)[C@H]([*])NC1=O
- H2O (WATER; mnx:WATER), H2O, charge 0, SMILES [H]O[H]
EC numbers: 1.17.4.2 (ribonucleoside-triphosphate reductase (thioredoxin))

The same reaction in each source database:
- ModelSEED rxn05232 (2'-Deoxyadenosine 5'-triphosphate:oxydized-thioredoxin 2'-oxidoreductase; 2'-Deoxyadenosine 5'-triphosphate:oxydized-thioredoxin; 2'-oxidoreductase; R02014; Ribonucleotide reductase: ATP; anaerobic ribonucleoside-triphosphate reductase; ribonucleoside-triphosphate reductase (ATP)): ATP + trdrd = H2O + dATP + trdox
